Reaction: Pendtadenoyl carnitine (MNXM8995) [side 1] = Pendtadenoyl carnitine (MNXM8995) [side 2]
Mass and charge balanced. Transport between compartments.
Compounds:
- Pendtadenoyl carnitine (MNXM8995; biggM:ptdcacrn), C22H43NO4, charge 0, SMILES CCCCCCCCCCCCCCC(=O)O[C@@H](CC(=O)[O-])C[N+](C)(C)C

The same reaction in each source database:
- BiGG: Pendtadenoyl carnitine [mitochondrion] = Pendtadenoyl carnitine [cytosol]

Names: Pentadecanoate transport into the mitochondria

Source identifiers: BiGG PTDCACRNt
MetaNetX MNXR103324
